Curated lipid reactions of one Rattus norvegicus enzyme (SwissLipids):

- 2-hydroxy-3-methylhexadecanoyl-CoA => formyl-CoA + 2-methylpentadecanal [RHEA:25380]

Name of this entry: Hacl1 (2-hydroxyacyl-CoA lyase 1, Q8CHM7), Rattus norvegicus.